Protoporphyrin-IX biosynthesis in Bordetella bronchiseptica (strain ATCC BAA-588 / NCTC 13252 / RB50) (Alcaligenes bronchisepticus)

Class: Porphyrin-containing compound metabolism

Sub-pathway: 5-aminolevulinate from L-glutamyl-tRNA(Glu)
Step 1 of 2: Glutamyl-tRNA reductase, gene hemA (BB0383), UniProt Q7WQF0, EC 1.2.1.70
  (S)-4-amino-5-oxopentanoate + tRNA(Glu) + NADP(+) = L-glutamyl-tRNA(Glu) + NADPH + H(+) [RHEA:12344]
  Function: Catalyzes the NADPH-dependent reduction of glutamyl-tRNA(Glu) to glutamate 1-semialdehyde (GSA).
  Evidence for the pathway: by sequence model
Step 2 of 2: Glutamate-1-semialdehyde 2,1-aminomutase, gene hemL (BB4409), UniProt Q7WF71, EC 5.4.3.8
  (S)-4-amino-5-oxopentanoate = 5-aminolevulinate [RHEA:14265]
  Cofactors: pyridoxal 5'-phosphate
  Location: Cytoplasm
  Evidence for the pathway: by sequence model

Sub-pathway: coproporphyrinogen-III from 5-aminolevulinate
Step 2 of 4: Porphobilinogen deaminase, gene hemC (BB2085), UniProt Q7WKM1, EC 2.5.1.61
  4 porphobilinogen + H2O = hydroxymethylbilane + 4 NH4(+) [RHEA:13185]
  Cofactors: dipyrromethane
  Function: Tetrapolymerization of the monopyrrole PBG into the hydroxymethylbilane pre-uroporphyrinogen in several discrete steps.
  Evidence for the pathway: by sequence model
Step 4 of 4: Uroporphyrinogen decarboxylase, gene hemE (BB4602), UniProt Q7WEN2, EC 4.1.1.37
  uroporphyrinogen III + 4 H(+) = coproporphyrinogen III + 4 CO2 [RHEA:19865]
  Location: Cytoplasm
  Evidence for the pathway: by sequence model

Sub-pathway: protoporphyrinogen-IX from coproporphyrinogen-III (O2 route)
Step 1 of 1: Oxygen-dependent coproporphyrinogen-III oxidase, gene hemF (BB1869), UniProt Q7WL80, EC 1.3.3.3
  coproporphyrinogen III + O2 + 2 H(+) = protoporphyrinogen IX + 2 CO2 + 2 H2O [RHEA:18257]
  Cofactors: a divalent metal cation
  Location: Cytoplasm
  Evidence for the pathway: by sequence model
